Enterobactin (cpd03453) in ModelSEED biochemistry

formula C30H27N3O15, charge 0, mass 669.0; SMILES O=C(N[C@H]1COC(=O)[C@@H](NC(=O)c2cccc(O)c2O)COC(=O)[C@@H](NC(=O)c2cccc(O)c2O)COC1=O)c1cccc(O)c1O; InChIKey SERBHKJMVBATSJ-BZSNNMDCSA-N

Synonyms: (2,3-dihydroxybenzoylserine)3; 2-({(3S,7S,11S)-7,11-bis[(2,3-dihydroxybenzoyl)amino]-2,6,10-trioxo-1,5,9-trioxacyclododecan-3-yl}carbamoyl)-6-hydroxyphenolate; N-(2,3-dihydroxybenzoyl)-O-[N-(2,3-dihydroxybenzoyl)-O-[N-(2,3-dihydroxybenzoyl)-L-seryl]-L-seryl]-L-serine-(3->1(3))-lactone; Enterochelin; Tri-(2,3-dihydroxy-N-benzoyl-L-serine)-ester; Tri-(N-(2,3-dihydroxybenzoyl)-L-serine)-ester; enterochelin

KEGG C05821; MetaCyc ENTEROBACTIN; ChEBI 77805; BiGG enter

Formed in:
- 3 (2,3-Dihydroxybenzoyl)adenylate + 3 L-seryl-AMP <=> 6 AMP + 12 H+ + Enterobactin (rxn08420)
- FADH2 + 2 Fe-enterochlin => FAD + 2 H+ + 2 Enterobactin + 2 Fe+2 (rxn08503)
- FMNH2 + 2 Fe-enterochlin => FMN + 2 H+ + 2 Enterobactin + 2 Fe+2 (rxn08504)
- Reduced riboflavin + 2 Fe-enterochlin <=> 2 H+ + Riboflavin + 2 Enterobactin + 2 Fe+2 (rxn08505)
- H+ [outside] + Enterobactin [outside] <=> H+ [inside] + Enterobactin [third compartment] (rxn08506)
- H+ [outside] + Enterobactin [inside] <=> H+ [inside] + Enterobactin [outside] (rxn08508)
- 3 (2,3-Dihydroxybenzoyl)adenylate + 3 (L-Seryl)adenylate => 6 AMP + 9 H+ + Enterobactin (rxn13827)
- 6 ATP + 3 L-Serine + 3 2,3-Dihydroxybenzoate <=> 6 PPi + 6 AMP + 3 H+ + Enterobactin (rxn19672, EC 6.3.2.14)
- Enterobactin [inside] <=> Enterobactin [outside] (rxn28793)
- H2O [inside] + ATP [inside] + Enterobactin [outside] => ADP [inside] + Phosphate [inside] + H+ [inside] + Enterobactin [inside] (rxn29849)
- 3 DHB-Seryl-EntF <=> Enterobactin + 3 ACP (rxn43784)
- H+ [outside] + Enterobactin [outside] <=> H+ [inside] + Enterobactin [outside] (rxn60752)
Consumed in:
- Enterobactin => (2,3-Dihydroxybenzoyl)adenylate + (L-Seryl)adenylate (rxn03399, EC 6.-.-.-)
- 3 H2O + Enterobactin <=> 3 H+ + 3 2,3-dihydroxybenzoylserine (rxn08421)
- Enterobactin + Fe+3 <=> Fe-enterochlin (rxn08502)
- 3 H2O + Enterobactin => 3 H+ + 3 2,3-Dihydroxy-N-benzoyl-L-serine (rxn40974)
- H2O + Enterobactin => H+ + (2,3-dihydroxybenzoylserine)3 (rxn41151)
- UDP-glucose + Enterobactin => UDP + H+ + monoglucosyl-enterobactin (rxn49626)
- Enterobactin + Fe+3 <=> 6 H+ + ferric enterobactin (rxn60620)